Macrophage infection affects host metabolic state and can induce an M1 profile
Pivotal Role of Mitochondria in Macrophage Response to Bacterial Pathogens. Elodie Ramond, et al. Front Immunol. 2019;10:2461. PMC6819784, F2

Macrophage infection affects host metabolic state and can induce an M1 profile. M1 macrophages are characterized by a hyper-activated glycolysis coupled with a limited mitochondrial activity (limited OXPHOS and FAO) upon lipopolysaccharide (LPS) or interferon gamma (IFNγ) activation (left part). The transporter Glut 1 and the glycolytic enzymes hexokinase 2 (HEK2) and phosphofrucotkinase 2 (PFK2) are activated (central part) in a hypoxia-inducible factor 1-α (HIF-1α)-dependent manner. LPS also activates the uncoupling protein 2 (ucp2) transcription via p38 and JNK pathways, leading to a decrease in pyruvate incorporation into TCA cycle. Some pathogens (vacuolar or cytosolic, right part) can use glycolytic derivatives [such as pentose phosphate pathway (PPP) metabolites, amino acids, and lactate] as nutrients to sustain their propagation.

Automatic matches of the figure's words to Homo sapiens gene names (unchecked): IFNG, IFNGR1, TLR4, F2, HIF1A, UCP2
